# 2-N,6-N-Bis(2,3-dihydroxybenzoyl)-L-lysine amide
KEGG compound C06447

Properties:
* Formula: C20H23N3O7
* Exact mass: 417.1536
* Mol weight: 417.4125

Cross-references:
* PubChem: 8680
* ChEBI: 138827
* NIKKAJI: J2.767.408I
